Organism: multiple species (generic pathway)

Steps (the source gives no order; links and order are inferred where one step's product is used by another):

Reaction 1: State transition
erythrose-4-phophate + PEP + H2O => PO4 + 3-deoxy-D-arabino heptulosonate-7-phosphate
Enzyme or catalyst: 2-Deoxy-7-phosphoheptulonate synthase {active}
Leads to: step 2

Reaction 2: State transition
3-deoxy-D-arabino heptulosonate-7-phosphate => PO4 + 3-dehydroquinate
Enzyme or catalyst: 3-Dehydroquinate synthase
Where:
  3-Dehydroquinate synthase: family of Arabidopsis thaliana DHQS; Bacillus subtilis subsp. subtilis str. 168 aroB; Bacteroides thetaiotaomicron VPI-5482 BT_3975; Chlamydia trachomatis D/UW-3/CX aroB; Deinococcus radiodurans R1 = ATCC 13939 = DSM 20539 aroB; Escherichia coli K-12 aroB; Fusobacterium nucleatum subsp. nucleatum ATCC 25586 aroB; Gloeobacter violaceus PCC 7421 aroB; Leptospira interrogans serovar Lai str. 56601 aroB; Neurospora crassa OR74A aro-1, NCU04358; Rhodopirellula baltica SH 1 aroB; Saccharomyces cerevisiae S288C ARO1; Schizosaccharomyces pombe 972h- aro1; Streptomyces coelicolor A3(2) aroB; Thermotoga maritima MSB8 aroKB
Leads to: step 3

Reaction 3: State transition
3-dehydroquinate => H2O + 3-dehydro-shikimate
Enzyme or catalyst: 3-Dehydroquinate dehydratase
Where:
  3-Dehydroquinate dehydratase: family of Bacillus subtilis subsp. subtilis str. 168 yqhS, aroD; Bacteroides thetaiotaomicron VPI-5482 aroQ; Deinococcus radiodurans R1 = ATCC 13939 = DSM 20539 aroQ; Escherichia coli K-12 aroD; Fusobacterium nucleatum subsp. nucleatum ATCC 25586 aroQ; Gloeobacter violaceus PCC 7421 aroQ; Methanosarcina acetivorans C2A aroD; Neurospora crassa OR74A qa-2; Streptomyces coelicolor A3(2) aroQ; Thermotoga maritima MSB8 aroQ
Leads to: step 4

Reaction 4: State transition
NADPH + 3-dehydro-shikimate => shikimate + NADP
Enzyme or catalyst: Shikimate dehydrogenase
Where:
  Shikimate dehydrogenase: family of Aquifex aeolicus VF5 aroE; Arabidopsis thaliana EMB3004; Bacillus subtilis subsp. subtilis str. 168 aroE; Bacteroides thetaiotaomicron VPI-5482 BT_4215; Chlamydia trachomatis D/UW-3/CX aroE; Deinococcus radiodurans R1 = ATCC 13939 = DSM 20539 aroE, DR_0077; Escherichia coli K-12 aroE; Gloeobacter violaceus PCC 7421 aroE; Leptospira interrogans serovar Lai str. 56601 aroE; Methanosarcina acetivorans C2A aroE; Rhodopirellula baltica SH 1 aroD; Streptomyces coelicolor A3(2) aroE; Thermotoga maritima MSB8 aroE
Leads to: step 5

Reaction 5: State transition
ATP + shikimate => shikimate-3-phosphate + ADP
Enzyme or catalyst: Shikimate kinase
Where:
  Shikimate kinase: family of Aquifex aeolicus VF5 aroK; Arabidopsis thaliana SK2, SK1, SKL1; Bacillus subtilis subsp. subtilis str. 168 aroK; Bacteroides thetaiotaomicron VPI-5482 aroK; Chlamydia trachomatis D/UW-3/CX aroK; Fusobacterium nucleatum subsp. nucleatum ATCC 25586 aroK; Gloeobacter violaceus PCC 7421 aroK; Rhodopirellula baltica SH 1 aroK; Streptomyces coelicolor A3(2) aroK
Leads to: step 6

Reaction 6: State transition
shikimate-3-phosphate + PEP => PO4 + 5-enolpyruvyl-shikimate-3-phosphate
Enzyme or catalyst: 3-Phosphoshikimate-1-carboxyvinyl transferase
Where:
  3-Phosphoshikimate-1-carboxyvinyl transferase: family of Aquifex aeolicus VF5 aroA; Arabidopsis thaliana EPSPS; Bacillus subtilis subsp. subtilis str. 168 aroA; Bacteroides thetaiotaomicron VPI-5482 aroA; Chlamydia trachomatis D/UW-3/CX aroA; Deinococcus radiodurans R1 = ATCC 13939 = DSM 20539 aroA; Fusobacterium nucleatum subsp. nucleatum ATCC 25586 aroA; Gloeobacter violaceus PCC 7421 aroA; Leptospira interrogans serovar Lai str. 56601 aroA; Methanosarcina acetivorans C2A aroA; Rhodopirellula baltica SH 1 aroA; Streptomyces coelicolor A3(2) aroA2, aroA1; Thermotoga maritima MSB8 aroA
Leads to: step 7

Reaction 7: State transition
5-enolpyruvyl-shikimate-3-phosphate => PO4 + chorismate
Enzyme or catalyst: Chorismate synthase
Where:
  Chorismate synthase: family of Aquifex aeolicus VF5 aroC; Arabidopsis thaliana EMB1144; Bacillus subtilis subsp. subtilis str. 168 aroC; Bacteroides thetaiotaomicron VPI-5482 aroC; Chlamydia trachomatis D/UW-3/CX aroC; Deinococcus radiodurans R1 = ATCC 13939 = DSM 20539 aroC; Escherichia coli K-12 aroC; Fusobacterium nucleatum subsp. nucleatum ATCC 25586 aroC; Gloeobacter violaceus PCC 7421 aroC; Leptospira interrogans serovar Lai str. 56601 aroC; Methanosarcina acetivorans C2A aroC; Neurospora crassa OR74A aro-2; Rhodopirellula baltica SH 1 aroC; Saccharomyces cerevisiae S288C ARO2; Schizosaccharomyces pombe 972h- SPCC1223.14; Streptomyces coelicolor A3(2) aroC; Thermotoga maritima MSB8 aroC

These steps make up the pathway: Chorismate biosynthesis
PANTHER Pathway P02734

The biosynthesis of chorismate, an important precursor to the biosynthesis of a number of aromatic compounds including the amino acids phenylalanine and tyrosine. Chorismate biosynthesis only occurs in bacteria, fungi, and plants.
Website=www.biocyc.org/Ecoli/Pathways/
Reference: Biochemistry (text) Voet and Voet